Oleic Acid
Paracyclopina nana, Comparative Toxicogenomics Database, MeSH D019301

Effects on cell and tissue processes:
- [2,2',4,4'-tetrabromodiphenyl ether affects unsaturated fatty acid biosynthetic process] which affects the abundance of Oleic Acid, in Body Regions (PMID 27825063)
